One subsystem of Kluyveromyces_marxianus-GEM, a genome-scale metabolic model of Kluyveromyces marxianus: 14 reactions and 16 genes.

1. beta-Alanyl-N(pai)-methyl-L-histidine  hydrolase, EC 3.4.13.5, 3.4.13.20
   beta-alanyl-N(pi)-methyl-L-histidine + H2O <-> beta-alanine + N(pros)-methyl-L-histidine  (cytoplasm)
   Genes: DUG1 or DUG2

2. 1-(5-phospho-D-ribosyl)-ATP:diphosphate phospho-alpha-D-ribosyl-transferase, EC 2.4.2.17
   ATP + PRPP -> 5-phosphoribosyl-ATP + diphosphate  (cytoplasm)
   Genes: HIS1

3. Phosphoribosyl-ATP pyrophosphohydrolase, EC 3.6.1.31
   5-phosphoribosyl-ATP + H2O -> 1-(5-phosphoribosyl)-5-AMP + diphosphate + H+  (cytoplasm)
   Genes: HIS4

4. 1-(5-phospho-D-ribosyl)-AMP 1,6-hydrolase, EC 3.5.4.19
   1-(5-phosphoribosyl)-5-AMP + H2O <-> 1-(5-phospho-D-ribosyl)-5-[(5-phospho-D-ribosylamino)methylideneamino]imidazole-4-carboxamide  (cytoplasm)
   Genes: HIS4

5. N-(5'-Phospho-D-ribosylformimino)-5-amino-1- (5''-phospho-D-ribosyl)-4-imidazolecarboxamide ketol-isomerase, EC 5.3.1.16
   1-(5-phospho-D-ribosyl)-5-[(5-phospho-D-ribosylamino)methylideneamino]imidazole-4-carboxamide <-> 5-[(5-phospho-1-deoxy-D-ribulos-1-ylamino)methylideneamino]-1-(5-phospho-D-ribosyl)imidazole-4-carboxamide  (cytoplasm)
   Genes: HIS6

6. 5-[(5-phospho-1-deoxy-D-ribulos-1-ylamino)methylideneamino]-1-(5-phospho-D-ribosyl)imidazole-4-carboxamide[c]+L-glutamine[c]<=>AICAR[c]+D-erythro-1-(imidazol-4-yl)glycerol 3-phosphate[c]+L-glutamate[c], EC 2.4.2.-, 4.1.3.-
   5-[(5-phospho-1-deoxy-D-ribulos-1-ylamino)methylideneamino]-1-(5-phospho-D-ribosyl)imidazole-4-carboxamide + L-glutamine <-> AICAR + D-erythro-1-(imidazol-4-yl)glycerol 3-phosphate + H+ + L-glutamate  (cytoplasm)
   Genes: HIS7

7. D-erythro-1-(Imidazol-4-yl)glycerol 3-phosphate hydro-lyase, EC 4.2.1.19
   D-erythro-1-(imidazol-4-yl)glycerol 3-phosphate <-> 3-(imidazol-4-yl)-2-oxopropyl dihydrogen phosphate + H2O  (cytoplasm)
   Genes: HIS3

8. 5-Amino-2-oxopentanoate:2-oxoglutarate aminotransferase, EC 2.6.1.9
   2-oxoglutarate + L-histidinol phosphate <-> 3-(imidazol-4-yl)-2-oxopropyl dihydrogen phosphate + L-glutamate  (cytoplasm)
   Genes: HIS5

9. 1H-Imidazole-4-ethanamine:oxygen oxidoreductase (deaminating) (copper-containing), EC 1.4.3.22
   H+ + H2O + histamine + oxygen -> ammonium + hydrogen peroxide + imidazole-4-acetaldehyde  (cytoplasm)
   Genes: AOI

10. L-Histidinol-phosphate phosphohydrolase, EC 3.1.3.15
   H2O + L-histidinol phosphate -> L-histidinol + phosphate  (cytoplasm)
   Genes: HIS2

11. L-Histidinol:NAD+ oxidoreductase, EC 1.1.1.23
   L-histidinol + NAD <-> 2 H+ + L-histidinal + NADH  (cytoplasm)
   Genes: HIS4

12. L-histidinal:NAD+ oxidoreductase, EC 1.1.1.23
   H2O + L-histidinal + NAD -> H+ + L-histidine + NADH  (cytoplasm)
   Genes: HIS4

13. S-adenosyl-L-methionine:L-histidine N-methyltransferase, EC 2.1.1.-
   L-histidine + S-adenosyl-L-methionine -> H+ + N(pros)-methyl-L-histidine + S-adenosyl-L-homocysteine  (cytoplasm)
   Genes: RMT2

14. 3-Methylimidazole acetaldehyde:NAD+ oxidoreductase, EC 1.2.1.5
   H2O + methylimidazole acetaldehyde + NAD <-> H+ + methylimidazoleacetic acid + NADH  (cytoplasm)
   Genes: ALD2 or ALD4 or ALD5 or ALD6 or aldA

Genes: DUG1, DUG2, HIS1, RMT2, HIS4, AOI, HIS2, HIS5, HIS3, HIS7, HIS6, ALD2, ALD4, ALD5, ALD6, aldA

Subsystem: Histidine metabolism